L-alanine biosynthesis II

Source: MetaCyc pathway diagram

Identifier: ALANINE-SYN2-PWY

Processes:
1. glu + pyruvate <=> 2-oxoglutarate + ala
   catalysed by: AlaA; ALT1; tryptophan aminotransferase [cytoplasm]; alanine transaminase; AlaC; AlaB; alanine aminotransferase; alanine aminotransferase (needs or is activated by PLP) (inhibited by Hg2+, p-hydroxymercuribenzoate, hydroxylamine, carboxymethoxylamine); ALT2; Aat
